EC 3.4.21.109: matriptase (BRENDA) (part 6 of 8)
Reaction: cleaves various synthetic substrates with Arg or Lys at the P1 position and prefers small side-chain amino acids, such as Ala and Gly, at the P2 position

Miyake, Y.; Yasumoto, M.; Tsuzuki, S.; Fushiki, T.; Inouye, K. Activation of a membrane-bound serine protease matriptase on the cell surface (2009), J. Biochem., 146, 273-282.
Organisms: Rattus norvegicus
Localisation: cell surface (matriptase is activated when it reaches the cell surface)
Post-translational modification: proteolytic modification (enzyme is post-translationally processed by cleavage between Gly149 and Ser150)
Variants: S805A (active-site serine is mutated to alanine, no 28 kDa is produced form either medium or cell membrane samples when expressed in COS-1 cells, suggesting that activation cleavage of wild-type-matriptase in COS-1 cells occurs via a mechanism requiring its active site)
Molecular weight: 28000 Da (SDS-PAGE and Western blot analysis, reducing conditions, activated matriptase, disulfide-linked two-chain C-terminal fragment); 90000 Da (SDS-PAGE and Western blot analysis, reducing conditions, non-activated enzyme, single-chain C-terminal fragment)
Cloning: expressed in COS-1 cells
Names used: matriptase

Inouye, K.; Yasumoto, M.; Tsuzuki, S.; Mochida, S.; Fushiki, T. The optimal activity of a pseudozymogen form of recombinant matriptase under the mildly acidic pH and low ionic strength conditions (2010), J. Biochem., 147, 485-492.
Organisms: Rattus norvegicus
Substrates and products: acetyl-Lys-Thr-Lys-Gln-Leu-Arg-4-methylcoumarin-7-amide + H2O -> ? (substrate almost matches the P5 to P1 residues of matriptase zymogen: P5(Thr)-P4(Lys)-P3(Gln)-P2(Ala)-P1(Arg). The hydrolysis of the substrate is expected to mimic the situation of activation cleavage of matriptase zymogen)
Metals and ions: Na+ (in a buffer containing 5 mM NaCl the activity of a pseudozymogen form of recombinant matriptase (HL-matriptase) is only 30times lower than that of the respective two-chain form (activated form after enterokinase treatment))
Activators (+): Triton X-100
Post-translational modification: proteolytic modification (matriptase is first synthesized as a zymogen comprising 855 amino-acid residues, which requires processing by cleavage between Arg614 and Val615 (activation cleavage) to generate the disulfide-linked-two-chain fully active enzyme. In vivo activation of matriptase occurs via a mechanism involving the activity of zymogen)
Variants: preparation of a matriptase pseudozymogen (HL-matriptase zymogen): secreted variant of matriptase consisting of the entire extracellular domain (Tyr81 to Val855), activation-cleavage sequence (Thr-Lys-Gln-Ala-Arg614) is replaced with the enterokinase recognition sequence (Asp-Asp-Asp-Asp-Lys). Pseudozymogen is converted to HL-matriptase enzyme (activated) by incubation with enterokinase. Pseudozymogen exhibits optimal activity toward substrate acetyl-Lys-Thr-Lys-Gln-Leu-Arg-methyl-coumaryl-7-amide at pH 6.0 (mildly acidic). Substrate hydrolysis at pH 6.0 with 145 mM NaCl is inhibited. In a buffer of pH 6.0 containing 5 mM NaCl (low ionic strength), the activity of pseudozymogen is only 30times lower than that of the respective two-chain form (activated form after enterokinase treatment). This finding indicates that the in vivo activation of matriptase occurs via a mechanism involving the activity of zymogen
pH optimum: 6 (optimal activity toward the substrate)
Temperature optimum: 37 °C (assay at)
Cloning: expressed in CHO cells
Names used: matriptase

Tseng, I.C.; Xu, H.; Chou, F.P.; Li, G.; Vazzano, A.P.; Kao, J.P.; Johnson, M.D.; Lin, C.Y. Matriptase activation, an early cellular response to acidosis (2010), J. Biol. Chem., 285, 3261-3270.
Organisms: Homo sapiens
Activators (+): 4,4'-diisothiocyanatostilbene-2,2' disulfonic acid (as an early response to acidosis, matriptase activation can also be induced by perturbation of intracellular pH homeostasis using substances inhibiting Na+/H+ exchangers or other acid-base ion channels); 5-(N-ethyl-N-isopropyl)-amiloride (as an early response to acidosis, matriptase activation can also be induced by perturbation of intracellular pH homeostasis using substances inhibiting Na+/H+ exchangers or other acid-base ion channels); 5-(N-methyl-N-isobutyl)-amiloride (as an early response to acidosis, matriptase activation can also be induced by perturbation of intracellular pH homeostasis using substances inhibiting Na+/H+ exchangers or other acid-base ion channels); H+ (exposure of epithelial and carcinoma cells to a mildly acidic extracellular milieu pH 6.0 results in robust matriptase activation)
Inhibitors (-): hepatocyte growth factor activator inhibitor 1 (following matriptase activation, the active enzyme is immediately inhibited by binding to hepatocyte growth factor activator inhibitor 1, resulting in stable matriptase-hepatocyte growth factor activator inhibitor 1 complexes that are rapidly secreted)
Localisation: cell surface (acid-induced matriptase activation takes place both on the cell surface and inside the cells, likely due to the parallel intracellular acidification that activates intracellular matriptase); intracellular (acid-induced matriptase activation takes place both on the cell surface and inside the cells, likely due to the parallel intracellular acidification that activates intracellular matriptase)
Molecular weight: 70000 Da (SDS-PAGE, reducing condition, and Western blot, latent form of matriptase); 120000 Da (SDS-PAGE, reducing condition, and Western blot, activated form of matriptase in complex with hepatocyte growth factor activator inhibitor 1)
Names used: matriptase

Bocheva, G.; Rattenholl, A.; Kempkes, C.; Goerge, T.; Lin, C.Y.; DAndrea, M.R.; Staender, S.; Steinhoff, M. Role of matriptase and proteinase-activated receptor-2 in nonmelanoma skin cancer (2009), J. Invest. Dermatol., 129, 1816-1823.
Organisms: Homo sapiens
Natural substrates and products: proteinase-activated receptor 2 + H2O -> ?
Inhibitors (-): hepatcyte growth factor activator inhibitor-1 (in normal skin matriptase is complexed to hepatcyte growth factor activator inhibitor-1 wheras in squamous cell carcinoma the enzyme is present in an unassociated form)
Function: physiological function (both matriptase and a specific peptide agonist for proteinase-activated receptor 2 are able to induce intracellular calcium mobilization and inhibition of proliferation in cultured human HaCaT keratinocytes. Results suggest that proteinase-activated receptor 2 is a substrate for matriptase in human skin in vivo. Deregulation of these proteins delineates squamous cell carcinoma progression)
Expression: down-regulated (immunoreactivity of matriptase, hepatcyte growth factor activator inhibitor-1 and proteinase-activated receptor 2 is shown to be diminished in basal cell carcinomas); up-regulated (matriptase expression is increased with squamous cell carcinoma progression)
Source tissue: basal cell carcinoma cell; skin; squamous cell carcinoma cell
Post-translational modification: proteolytic modification
Molecular weight: 85000 Da (SDS-PAGE and Western blot, reducing conditions, cleaved form of the enzyme); 130000 Da (SDS-PAGE and Western blot, reducing conditions, matriptase-hepatcyte growth factor activator inhibitor-1 complex)
Names used: matriptase

Lee, S.L.; Huang, P.Y.; Roller, P.; Cho, E.G.; Park, D.; Dickson, R.B. Matriptase/epithin participates in mammary epithelial cell growth and morphogenesis through HGF activation (2010), Mech. Dev., 127, 82-95.
Organisms: Mus musculus
Inhibitors (-): SFTI1 (serine protease inhibitor can only inhibit Epi/MTP and cathepsin G. Mammary epithelial growth and morphogenesis in the presence of the latent form hepatocyte growth factor (pro-HGF) is blocked by addition of SFTI1 an inhibitor of the Epi/MTP protease activity)
Ki: 0.00000092 mM for SFTI1
Function: malfunction (mammary epithelial growth and morphogenesis in the presence of the latent form hepatocyte growth factor (pro-HGF) is blocked either by addition of SFTI1 an inhibitor of the Epi/MTP protease activity or by siRNA knockdown of the Epi/MTP expression); physiological function (Epi/MTP participates in mammary epithelial growth and modeling through activation of pro-hepatocyte growth factor)
Expression: down-regulated (Epi/MTP is expressed at low level in the mouse mammary epithelium of young animals); up-regulated (level of Epi/MTP is elevated in the mammary glands at stages when epithelial proliferation and modeling occur)
Source tissue: mammary epithelium (Epi/MTP is expressed at low level in the mouse mammary epithelium of young animals and it accumulates at the terminal end-bud of the growing ducts. The level of Epi/MTP is elevated in the mammary glands at stages when epithelial proliferation and modeling occur. It is primarily present in the luminal epithelial cells of mouse mammary ducts and lobules)
Names used: Epi/MTP; epithin/matriptase

Ganesan, R.; Eigenbrot, C.; Kirchhofer, D. Structural and mechanistic insight into how antibodies inhibit serine proteases (2010), Biochem. J., 430, 179-189.
Organisms: Homo sapiens
Natural substrates and products: the P1 residue for MT-SP1 substrates is either arginine or lysine; pro-hepatocyte growth factor + H2O -> ?; pro-urokinase-type plasminogen activator + H2O -> ?; prostasin + H2O -> ?; protease activated receptor 2 + H2O -> ?
Inhibitors (-): the enzyme is competitively inhibited by the anti-MT-SP1 antibody FabE2
Localisation: membrane (type II transmembrane serine protease)
Names used: MT-SP1

Clark, E.B.; Jovov, B.; Rooj, A.K.; Fuller, C.M.; Benos, D.J. Proteolytic cleavage of human acid-sensing ion channel 1 by the serine protease matriptase (2010), J. Biol. Chem., 285, 27130-27143.
Organisms: Homo sapiens
Natural substrates and products: acid-sensing ion channel 1 + H2O -> ? (the matriptase recognition sites Arg-145, Lys-185, and Lys-384 are identified in the specific substrate acid-sensing ion channel 1); matriptase does not cleave acid-sensing ion channel 2
Localisation: membrane (matriptase is a type II transmembrane serine protease)
Source tissue: astrocyte; D-54MG cell; epithelium; glioma cell; SK-MG-1 cell; U-251MG cell; U-87MG cell
Variants: S805A (inactive)
Subunits: x * 70000, SDS-PAGE
Molecular weight: 70000 Da (x * 70000, SDS-PAGE)
Cloning: co-expressed Xenopus laevis oocytes and CHO K1 cells
Names used: matriptase-1; membrane-type serine protease-1; MT-SP1

Beliveau, F.; Brule, C.; Desilets, A.; Zimmerman, B.; Laporte, S.A.; Lavoie, C.L.; Leduc, R. Essential role of endocytosis of the type II transmembrane serine protease TMPRSS6 in regulating its functionality (2011), J. Biol. Chem., 286, 29035-29043.
Organisms: Homo sapiens
Natural substrates and products: hemojuvelin + H2O -> ?
Substrates and products: t-butoxycarbonyl-L-Gln-L-Ala-L-Arg-7-amido-4-methylcoumarin + H2O -> t-butoxycarbonyl-L-Gln-L-Ala-L-Arg + 7-amino-4-methylcoumarin
Function: physiological function (TMPRSS6 controls iron homeostasis through its negative regulation of expression of hepcidin, a key hormone involved in iron metabolism)
Localisation: plasma membrane (TMPRSS6 is a type II transmembrane serine protease)
Source tissue: HEK-293 cell; Hep-G2 cell; hepatocyte
Variants: penta-alanine mutants 2-8 and 7-11 show 4 and 4.5fold enhanced proteolytic activity as compared to the wild type enzyme, respectively; S762A (catalytically inactive)
Names used: matriptase-2; TMPRSS6

Bergum, C.; Zoratti, G.; Boerner, J.; List, K. Strong expression association between matriptase and its substrate prostasin in breast cancer (2012), J. Cell. Physiol., 227, 1604-1609.
Organisms: Homo sapiens
Protein: ST14 (Q9Y5Y6)
Natural substrates and products: pro-form GPI-anchored serine protease prostasin + H2O -> mature GPI-anchored serine protease prostasin + ? (activation, prostasin is also a regulator of the epidermal sodium channel like matriptase); pro-form matriptase + H2O -> mature matriptase + ? (autocatalytic activation); prostasin + H2O -> ?
Substrates and products: pro-form GPI-anchored serine protease prostasin + H2O -> mature GPI-anchored serine protease prostasin + ? (activation)
Function: physiological function (the matriptase-prostasin cascade plays a critical role in breast cancer); physiological function (matriptase is a regulator of the epidermal sodium channel)
Localisation: membrane (a membrane anchored serine protease)
Source tissue: breast (co-expression of matriptase and its substrate serine protease prostasin); breast cancer cell; breast cancer cell (strong expression association between matriptase and its substrate prostasin in breast cancer); BT-20 cell; BT-474 cell; epithelium (matriptase and prostasin display a near identical spatial expression pattern in the epithelial compartment of breast cancer tissue); HCC-1937 cell; HCC-1954 cell; MCF-10A cell; MCF-7 cell; MDA-MB-468 cell; not detected in MDA-MB-231, SUM1315, BT-549, and SUM-159 cells; expression of matriptase and prostasin in breast cancer cell lines, overview. No activity in MDA-MB-231 cells, SUM-159 cells, SUM-1315cells, and BT-549 cells; SK-BR-3 cell; SUM-102 cell; SUM-149 cell; SUM-185 cell; SUM-190 cell; SUM-225 cell; SUM-229 cell; SUM-44 cell; SUM-52 cell; T-47D cell
Post-translational modification: proteolytic modification (the enzyme performs autocatalytic activation)
Variants: siRNA knockdown of the enzyme in MCF-7 cells using three independent non-overlapping synthetic RNA duplexes
Subunits: x * 70000, SDS-PAGE
Molecular weight: 70000 Da (x * 70000, SDS-PAGE)
Names used: epithin; MT-SP1

Sisay, M.T.; Steinmetzer, T.; Stirnberg, M.; Maurer, E.; Hammami, M.; Bajorath, J.; Guetschow, M. Identification of the first low-molecular-weight inhibitors of matriptase-2 (2010), J. Med. Chem., 53, 5523-5535.
Organisms: Homo sapiens
Natural substrates and products: butyloxycarbonyl-L-Gln-L-Ala-L-Arg-4-nitroanilide + H2O -> butyloxycarbonyl-L-Gln-L-Ala-L-Arg + 4-nitroaniline
Inhibitors (-): Aprotinin; benzylsulfonyl-D-arginyl-proline-(2-aminomethyl-5-chlorobenzyl)-amide bis(trifluoroacetate); benzylsulfonyl-D-arginyl-proline-(4-amidinobenzyl)amide bis-(trifluoroacetate); benzylsulfonyl-D-cyclohexylalanyl-proline-(2-aminomethyl-5-chlorobenzyl)amide; benzylsulfonyl-D-cyclohexylalanyl-proline-(4-amidinobenzyl)-amide; leupeptin
Ki: 0.000005 mM for Aprotinin (matriptase-2 in conditioned medium of HEK-MT2 cells, in Tris saline buffer (50 mM Tris, 150 mM NaCl, pH 8.0) at 37°C); 0.0000098 mM for Aprotinin (recombinant human matriptase, in Tris saline buffer (50 mM Tris, 150 mM NaCl, pH 8.0) at 37°C); 0.000013 mM for Aprotinin (purified matriptase-2, in Tris saline buffer (50 mM Tris, 150 mM NaCl, pH 8.0) at 37°C); 0.000055 mM for benzylsulfonyl-D-arginyl-proline-(4-amidinobenzyl)amide bis-(trifluoroacetate) (recombinant human matriptase, in Tris saline buffer (50 mM Tris, 150 mM NaCl, pH 8.0) at 37°C); 0.00017 mM for benzylsulfonyl-D-arginyl-proline-(4-amidinobenzyl)amide bis-(trifluoroacetate) (purified matriptase-2, in Tris saline buffer (50 mM Tris, 150 mM NaCl, pH 8.0) at 37°C); 0.00019 mM for benzylsulfonyl-D-arginyl-proline-(4-amidinobenzyl)amide bis-(trifluoroacetate) (matriptase-2 in conditioned medium of HEK-MT2 cells, in Tris saline buffer (50 mM Tris, 150 mM NaCl, pH 8.0) at 37°C); 0.00022 mM for benzylsulfonyl-D-arginyl-proline-(2-aminomethyl-5-chlorobenzyl)-amide bis(trifluoroacetate) (recombinant human matriptase, in Tris saline buffer (50 mM Tris, 150 mM NaCl, pH 8.0) at 37°C); 0.00029 mM for benzylsulfonyl-D-cyclohexylalanyl-proline-(4-amidinobenzyl)-amide (matriptase-2 in conditioned medium of HEK-MT2 cells, in Tris saline buffer (50 mM Tris, 150 mM NaCl, pH 8.0) at 37°C); 0.00046 mM for benzylsulfonyl-D-cyclohexylalanyl-proline-(4-amidinobenzyl)-amide (purified enzyme, in Tris saline buffer (50 mM Tris, 150 mM NaCl, pH 8.0) at 37°C); 0.00077 mM for benzylsulfonyl-D-cyclohexylalanyl-proline-(4-amidinobenzyl)-amide (recombinant human matriptase, in Tris saline buffer (50 mM Tris, 150 mM NaCl, pH 8.0) at 37°C); 0.0019 mM for leupeptin (recombinant human matriptase, in Tris saline buffer (50 mM Tris, 150 mM NaCl, pH 8.0) at 37°C); 0.0021 mM for benzylsulfonyl-D-cyclohexylalanyl-proline-(2-aminomethyl-5-chlorobenzyl)amide (recombinant human matriptase, in Tris saline buffer (50 mM Tris, 150 mM NaCl, pH 8.0) at 37°C); 0.0024 mM for leupeptin (matriptase-2 in conditioned medium of HEK-MT2 cells, in Tris saline buffer (50 mM Tris, 150 mM NaCl, pH 8.0) at 37°C); 0.0041 mM for leupeptin (purified matriptase-2, in Tris saline buffer (50 mM Tris, 150 mM NaCl, pH 8.0) at 37°C); 0.01 mM for benzylsulfonyl-D-arginyl-proline-(2-aminomethyl-5-chlorobenzyl)-amide bis(trifluoroacetate) (Ki above 0.01 mM, matriptase-2 in conditioned medium of HEK-MT2 cells, in Tris saline buffer (50 mM Tris, 150 mM NaCl, pH 8.0) at 37°C); 0.01 mM for benzylsulfonyl-D-cyclohexylalanyl-proline-(2-aminomethyl-5-chlorobenzyl)amide (Ki above 0.01 mM, matriptase-2 in conditioned medium of HEK-MT2 cells, in Tris saline buffer (50 mM Tris, 150 mM NaCl, pH 8.0) at 37°C); 0.01 mM for benzylsulfonyl-D-arginyl-proline-(2-aminomethyl-5-chlorobenzyl)-amide bis(trifluoroacetate) (Ki above 0.01 mM, purified matriptase-2, in Tris saline buffer (50 mM Tris, 150 mM NaCl, pH 8.0) at 37°C); 0.01 mM for benzylsulfonyl-D-cyclohexylalanyl-proline-(2-aminomethyl-5-chlorobenzyl)amide (Ki above 0.01 mM, purified matriptase-2, in Tris saline buffer (50 mM Tris, 150 mM NaCl, pH 8.0) at 37°C)
KM: 0.159 mM for butyloxycarbonyl-L-Gln-L-Ala-L-Arg-4-nitroanilide (purified matriptase-2, in Tris saline buffer (50 mM Tris, 150 mM NaCl, pH 8.0) at 37°C); 0.21 mM for butyloxycarbonyl-L-Gln-L-Ala-L-Arg-4-nitroanilide (matriptase-2 in conditioned medium of HEK-MT2 cells, in Tris saline buffer (50 mM Tris, 150 mM NaCl, pH 8.0) at 37°C); 0.381 mM for butyloxycarbonyl-L-Gln-L-Ala-L-Arg-4-nitroanilide (recombinant human matriptase, in Tris saline buffer (50 mM Tris, 150 mM NaCl, pH 8.0) at 37°C)
Subunits: x * 30000, catalytic domain of matriptase-2, SDS-PAGE
Molecular weight: 30000 Da (x * 30000, catalytic domain of matriptase-2, SDS-PAGE)
Cloning: expressed in HEK-MT2 cells
Names used: matriptase-2; TMPRSS6; transmembrane serine protease 6

Sales, K.U.; Masedunskas, A.; Bey, A.L.; Rasmussen, A.L.; Weigert, R.; List, K.; Szabo, R.; Overbeek, P.A.; Bugge, T.H. Matriptase initiates activation of epidermal pro-kallikrein and disease onset in a mouse model of Netherton syndrome (2010), Nat. Genet., 42, 676-683.
Organisms: Mus musculus
Natural substrates and products: prostasin + H2O -> ?
Function: malfunction (the genetic elimination of matriptase completely abolishes the aberrant caseinolytic activity that is caused by lympho-epithelial Kazal-type-related inhibitor (LEKTI) deficiency in both the lower epidermal layers as well as in the dermis. Matriptase elimination prevents spontaneous stratum corneum loss, restores keratohyalin granules, and improves the barrier function of LEKTI-deficient epidermis. Loss of matriptase restores corneodesmosome integrity to LEKTI-deficient epidermis. Matriptase ablation prevents kallikrein hyperactivity-mediated inflammation caused by LEKTI-deficiency); physiological function (matriptase initiates Netherton syndrome in a lympho-epithelial Kazal-type-related inhibitor (LEKTI)-deficient mouse model by premature activation of a pro-kallikrein-related cascade. Matriptase is an efficient activator of epidermal pro-kallikreins that co-localize with LEKTI at the granular-transitional layer boundary)
Localisation: membrane
Source tissue: epidermis (matriptase is detected in the suprabasal epidermis with the highest level of expression in the granular and transitional cell layers)

Colombo, E.; Désilets, A.; Duchêne, D.; Chagnon, F.; Najmanovich, R.; Leduc, R.; Marsault E. Design and synthesis of potent, selective inhibitors of matriptase (2012), ACS Med. Chem. Lett., 3, 530-534.
Organisms: Homo sapiens
Protein: TMPRSS6 (Q8IU80) (matriptase and matriptase-2)
Inhibitors (-): 1-[(4S)-4-amino-5-(1,3-benzothiazol-2-yl)-5-oxopentyl]guanidine; 2-(L-alanyl-L-arginyl)-1,3-benzothiazole; L-arginyl-L-glutaminyl-N-[(2S)-1-(1,3-benzothiazol-2-yl)-5-carbamimidamido-1-hydroxypentan-2-yl]-L-alaninamide; L-arginyl-N1-[(2S)-1-[[(2R)-1-(1,3-benzothiazol-2-yl)-5-carbamimidamido-1-oxopentan-2-yl]amino]-1-oxopropan-2-yl]-L-glutamamide; L-arginyl-N1-[(2S)-1-[[(2S)-1-(1,3-benzothiazol-2-yl)-5-carbamimidamido-1-oxopentan-2-yl]amino]-1-oxopropan-2-yl]-L-glutamamide (docking of the inhibitor in the active site of matriptase, structure, overview); L-arginyl-N1-[(2S)-1-[[(2S)-6-amino-1-(1,3-benzothiazol-2-yl)-1-oxohexan-2-yl]amino]-1-oxopropan-2-yl]-L-glutamamide; design and synthesis of potent, selective inhibitors of matriptase, overview. Design of a class of potent and selective peptidomimetic inhibitors of matriptase based on the P4-P1 (Arg-Gln-Ala-Arg) portion of the activation peptide of matriptase, to which is linked a C-terminal serine trap in the form of a ketobenzothiazole group. The ketobenzothiazole serine trap is selected to form a covalent and reversible bond with the catalytic serine residue of the enzyme. Importance of stereochemistry at the P1 position for inhibitory potency; N1-[(2S)-1-[[(2S)-1-(1,3-benzothiazol-2-yl)-5-carbamimidamido-1-oxopentan-2-yl]amino]-1-oxopropan-2-yl]-L-glutamamide
Ki: 0.000000011 mM for L-arginyl-N1-[(2S)-1-[[(2S)-1-(1,3-benzothiazol-2-yl)-5-carbamimidamido-1-oxopentan-2-yl]amino]-1-oxopropan-2-yl]-L-glutamamide (matriptase, pH and temperature not specified in the publication); 0.000000088 mM for N1-[(2S)-1-[[(2S)-1-(1,3-benzothiazol-2-yl)-5-carbamimidamido-1-oxopentan-2-yl]amino]-1-oxopropan-2-yl]-L-glutamamide (matriptase, pH and temperature not specified in the publication); 0.0000014 mM for 2-(L-alanyl-L-arginyl)-1,3-benzothiazole (matriptase, pH and temperature not specified in the publication); 0.0000033 mM for L-arginyl-N1-[(2S)-1-[[(2S)-1-(1,3-benzothiazol-2-yl)-5-carbamimidamido-1-oxopentan-2-yl]amino]-1-oxopropan-2-yl]-L-glutamamide (matriptase-2, pH and temperature not specified in the publication); 0.0000046 mM for L-arginyl-N1-[(2S)-1-[[(2R)-1-(1,3-benzothiazol-2-yl)-5-carbamimidamido-1-oxopentan-2-yl]amino]-1-oxopropan-2-yl]-L-glutamamide (matriptase, pH and temperature not specified in the publication); 0.0000095 mM for L-arginyl-N1-[(2S)-1-[[(2S)-6-amino-1-(1,3-benzothiazol-2-yl)-1-oxohexan-2-yl]amino]-1-oxopropan-2-yl]-L-glutamamide (matriptase, pH and temperature not specified in the publication); 0.000457 mM for 1-[(4S)-4-amino-5-(1,3-benzothiazol-2-yl)-5-oxopentyl]guanidine (matriptase, pH and temperature not specified in the publication); 0.0061 mM for L-arginyl-L-glutaminyl-N-[(2S)-1-(1,3-benzothiazol-2-yl)-5-carbamimidamido-1-hydroxypentan-2-yl]-L-alaninamide (matriptase, pH and temperature not specified in the publication)
Names used: matriptase-2

Wysocka, M.; Gruba, N.; Miecznikowska, A.; Popow-Stellmaszyk, J.; Guetschow, M.; Stirnberg, M.; Furtmann, N.; Bajorath, J.; Lesner, A.; Rolka, K. Substrate specificity of human matriptase-2 (2014), Biochimie, 97, 121-127.
Organisms: Homo sapiens
Protein: TMPRSS6 (Q8IU80)
Natural substrates and products: hemojuvelin + H2O -> ? (bone morphogenetic protein co-receptor); matriptase-2 + H2O -> ? (autocatalysis); the optimized peptide substrate sequence is Ile-Arg-Ala-Arg-Ser-Ala-Gly
Substrates and products: ABZ-Ile-Arg-Ala-Arg-Ser-Ala-Ala-Tyr(3-NO2)-NH2 + H2O -> ABZ-Ile-Arg-Ala-Arg + Ser-Ala-Ala-Tyr(3-NO2)-NH2; ABZ-Ile-Arg-Ala-Arg-Ser-Ala-Gly-Tyr(3-NO2)-NH2 + H2O -> ABZ-Ile-Arg-Ala-Arg + Ser-Ala-Gly-Tyr(3-NO2)-NH2; ABZ-Ile-Arg-Ala-Arg-Ser-Ala-Ser-Tyr(3-NO2)-NH2 + H2O -> ABZ-Ile-Arg-Ala-Arg + Ser-Ala-Ser-Tyr(3-NO2)-NH2; hemojuvelin + H2O -> ?
Inhibitors (-): hepatocyte growth factor activator inhibitor type 2 (HAI-2)
KM: 8.35 mM for ABZ-Ile-Arg-Ala-Arg-Ser-Ala-Gly-Tyr(3-NO2)-NH2 (pH and temperature not specified in the publication); 24.5 mM for ABZ-Ile-Arg-Ala-Arg-Ser-Ala-Ser-Tyr(3-NO2)-NH2 (pH and temperature not specified in the publication); 35.5 mM for ABZ-Ile-Arg-Ala-Arg-Ser-Ala-Ala-Tyr(3-NO2)-NH2 (pH and temperature not specified in the publication)
kcat: 2.24 s-1 for ABZ-Ile-Arg-Ala-Arg-Ser-Ala-Ala-Tyr(3-NO2)-NH2 (pH and temperature not specified in the publication); 2.66 s-1 for ABZ-Ile-Arg-Ala-Arg-Ser-Ala-Ser-Tyr(3-NO2)-NH2 (pH and temperature not specified in the publication); 3.79 s-1 for ABZ-Ile-Arg-Ala-Arg-Ser-Ala-Gly-Tyr(3-NO2)-NH2 (pH and temperature not specified in the publication)
kcat/KM: 3.2 mM-1 s-1 for ABZ-Ile-Arg-Ala-Arg-Ser-Ala-Ala-Tyr(3-NO2)-NH2 (pH and temperature not specified in the publication); 109.8 mM-1 s-1 for ABZ-Ile-Arg-Ala-Arg-Ser-Ala-Ser-Tyr(3-NO2)-NH2 (pH and temperature not specified in the publication); 450.4 mM-1 s-1 for ABZ-Ile-Arg-Ala-Arg-Ser-Ala-Gly-Tyr(3-NO2)-NH2 (pH and temperature not specified in the publication)
Function: evolution (matriptase-2 belongs to the family of type II transmembrane serine proteases); putative substrate binding mode, molecular docking, overview; physiological function (matriptase-2 is a regulatory protease controlling iron homeostasis)
Localisation: plasma membrane (with a C-terminal protease domain directed to the extracellular space and a stem region with domains of different types, between the transmembrane domain near the N-terminus and the protease domain)
Source tissue: HEK-293T cell
Cloning: recombinant expression of c-Myc-tagged enzyme in HEK cells
Purification: recombinant c-Myc-tagged enzyme from HEK cells by immunoaffinity chromatography
Names used: matriptase-2; MT-2; TMPRSS6

Stirnberg, M.; Maurer, E.; Arenz, K.; Babler, A.; Jahnen-Dechent, W.; Guetschow, M. Cell surface serine protease matriptase-2 suppresses fetuin-A/AHSG-mediated induction of hepcidin (2015), Biol. Chem., 396, 81-93.
Organisms: Homo sapiens
Protein: TMPRSS6 (Q8IU80)
Natural substrates and products: hemojuvelin + H2O -> ?; matriptase-2 + H2O -> ? (autocatalysis)
Substrates and products: fetuin-A + H2O -> ? (a liver-derived alpha2-Heremans-Schmid glycoprotein from plasma, processing into a two-chain form, cleavage sites are Arg and Lys residues in the 40 amino acid sequence of the linker connceting the two peptides)
Function: malfunction (downregulation of the enzyme stabilizes fetuin-A in the unprocessed form); physiological function (the enzyme controls the expression of hepcidin, the key regulator of iron homeostasis. By cleaving hepcidin, the enzyme supresses bone morphogenetic protein against decapentaplegic signaling)
Localisation: cell surface (cell surface type II transmembrane protein); membrane (cell surface type II transmembrane protein)
Names used: matriptase-2

Goswami, R.; Wohlfahrt, G.; Mukherjee, S.; Ghadiyaram, C.; Nagaraj, J.; Satyam, L.K.; Subbarao, K.; Gopinath, S.; Krishnamurthy, N.R.; Subramanya, H.S.; Ramachandra, M. Discovery of O-(3-carbamimidoylphenyl)-l-serine amides as matriptase inhibitors using a fragment-linking approach (2015), Bioorg. Med. Chem. Lett., 25, 616-620.
Organisms: Homo sapiens
Protein: ST14 (Q9Y5Y6)
Inhibitors (-): 3-[(2S)-3-[4-(2-aminoethyl)piperidin-1-yl]-2-[(naphthalen-2-ylsulfonyl)amino]-3-oxopropoxy]benzenecarboximidamide (higher cytotoxic effect, enzyme-bound structure, crystal structure analysis, overview); 3-[(2S)-3-[4-(2-aminoethyl)piperidin-1-yl]-2-[[(4-cyclohexylphenyl)sulfonyl]amino]-3-oxopropoxy]benzenecarboximidamide; 3-[(2S)-3-[4-(2-aminoethyl)piperidin-1-yl]-3-oxo-2-([[2,4,6-tri(propan-2-yl)phenyl]sulfonyl]amino)propoxy]benzenecarboximidamide (higher cytotoxic effect); 3-[(2S)-3-[4-(4-aminobutanoyl)piperidin-1-yl]-3-oxo-2-([[2,4,6-tri(propan-2-yl)phenyl]sulfonyl]amino)propoxy]benzenecarboximidamide; 3-[(2S)-3-[4-(b-alanyl)piperidin-1-yl]-3-oxo-2-([[2,4,6-tri(propan-2-yl)phenyl]sulfonyl]amino)propoxy]benzenecarboximidamide; O-(3-carbamimidoylphenyl)-L-serine amides as matriptase inhibitors, overview. Analysis of cytotoxic effects of inhibitors; N-(4-aminocyclohexyl)-O-(3-carbamimidoylphenyl)-N2-(naphthalen-2-ylsulfonyl)-L-serinamide; O-(3-carbamimidoylphenyl)-N-(4-methylcyclohexyl)-N2-(naphthalen-2-ylsulfonyl)-L-serinamide
Ki: 0.0001 mM for 3-[(2S)-3-[4-(2-aminoethyl)piperidin-1-yl]-3-oxo-2-([[2,4,6-tri(propan-2-yl)phenyl]sulfonyl]amino)propoxy]benzenecarboximidamide (pH and temperature not specified in the publication); 0.0003 mM for 3-[(2S)-3-[4-(2-aminoethyl)piperidin-1-yl]-2-[(naphthalen-2-ylsulfonyl)amino]-3-oxopropoxy]benzenecarboximidamide (pH and temperature not specified in the publication); 0.0003 mM for 3-[(2S)-3-[4-(2-aminoethyl)piperidin-1-yl]-2-[[(4-cyclohexylphenyl)sulfonyl]amino]-3-oxopropoxy]benzenecarboximidamide (pH and temperature not specified in the publication); 0.0015 mM for 3-[(2S)-3-[4-(4-aminobutanoyl)piperidin-1-yl]-3-oxo-2-([[2,4,6-tri(propan-2-yl)phenyl]sulfonyl]amino)propoxy]benzenecarboximidamide (pH and temperature not specified in the publication); 0.0017 mM for 3-[(2S)-3-[4-(b-alanyl)piperidin-1-yl]-3-oxo-2-([[2,4,6-tri(propan-2-yl)phenyl]sulfonyl]amino)propoxy]benzenecarboximidamide (pH and temperature not specified in the publication); 0.0037 mM for N-(4-aminocyclohexyl)-O-(3-carbamimidoylphenyl)-N2-(naphthalen-2-ylsulfonyl)-L-serinamide (pH and temperature not specified in the publication)

Goswami, R.; Mukherjee, S.; Ghadiyaram, C.; Wohlfahrt, G.; Sistla, R.K.; Nagaraj, J.; Satyam, L.K.; Subbarao, K.; Palakurthy, R.K.; Gopinath, S.; Krishnamurthy, N.R.; Ikonen, T.; Moilanen, A.; Subramanya, H.S.; Kallio, P.; Ramachandra, M. Structure-guided discovery of 1,3,5 tri-substituted benzenes as potent and selective matriptase inhibitors exhibiting in vivo antitumor efficacy (2014), Bioorg. Med. Chem., 22, 3187-3203.
Organisms: Homo sapiens
Protein: ST14 (Q9Y5Y6)
Inhibitors (-): (1r,4r)-4-amino-N-(3,5-bis(4-carbamimidoylphenoxy)phenyl)cyclohexanecarboxamide; (1r,4r)-4-aminocyclohexyl 3,5-bis(4-carbamimidoylphenoxy)benzoate; 1-(2-aminoethyl)-N-(3,5-bis(4-carbamimidoylphenoxy)phenyl)piperidine-4-carboxamide; 1-(3,5-bis(4-carbamimidoylphenoxy)benzoyl)piperidine-4-carboxylic acid; 1-(3-aminopropanoyl)-N-(3,5-bis(4-carbamimidoylphenoxy)phenyl)piperidine-4-carboxamide; 3,5-bis(4-carbamimidoylphenoxy)-N-((4-hydroxycyclohexyl)methyl)benzamide; 3,5-bis(4-carbamimidoylphenoxy)-N-(1-(2-hydroxyethyl)piperidin-4-yl)benzamide; 3,5-bis(4-carbamimidoylphenoxy)-N-(4-fluorophenyl)benzamide; 3,5-bis(4-carbamimidoylphenoxy)-N-(4-hydroxycyclohexyl)benzamide; 3,5-bis(4-carbamimidoylphenoxy)-N-(4-methylcyclohexyl)benzamide; 3,5-bis(4-carbamimidoylphenoxy)-N-(cyclohexylmethyl)benzamide; 3,5-bis(4-carbamimidoylphenoxy)-N-cyclohexylbenzamide; 3,5-bis(4-carbamimidoylphenoxy)benzamide; 3-[(2R)-3-[4-(2-aminoethyl)piperidin-1-yl]-2-([[3-(6-amino-2,3,4,5-tetrahydropyridin-3-yl)phenyl]sulfonyl]amino)-3-oxopropyl]benzenecarboximidamide; 3-[3-[4-(2-carbamimidamidoethyl)piperidin-1-yl]-2-[(naphthalen-2-ylsulfonyl)amino]-3-oxopropyl]benzenecarboximidamide; 4,4'-((5-(1,2,3,4-tetrahydroisoquinoline-2-carbonyl)-1,3-phenylene)bis(oxy))dibenzimidamide; 4,4'-((5-(4-(2-aminoethyl)piperidine-1-carbonyl)-1,3-phenylene)bis(oxy))dibenzimidamide; 4,4'-((5-(4-fluorophenylsulfonamido)-1,3-phenylene)bis(oxy))dibenzimidamide; 4,4'-((5-(decahydroquinoline-1-carbonyl)-1,3-phenylene)bis(oxy))dibenzimidamide; 4,4'-((5-(naphthalene-2-sulfonamido)-1,3-phenylene)bis(oxy))dibenzimidamide; 4,4'-[(3-[[(4-fluorophenyl)sulfonyl]amino]pyridine-2,6-diyl)bis(oxy)]dibenzenecarboximidamide; 4,4'-[(5-aminobenzene-1,3-diyl)bis(oxy)]dibenzenecarboximidamide; 4,4'-[benzene-1,4-diylbis(oxy)]dibenzenecarboximidamide (binding structure, overview); 4-aminocyclohexyl 3,5-bis(4-carbamimidoylphenoxy)benzoate; 4-[(2-[[(2S)-6-carbamimidamido-1-oxohexan-2-yl]amino]-2-oxoethyl)carbamoyl]-6-methoxy-6-oxo-4-[3-(prop-1-en-2-yl)benzyl]hexanoic acid; ethyl 4-(3,5-bis(4-carbamimidoylphenoxy)benzamido)piperidine-1-carboxylate; inhibitor design, synthesis of diverse 5-substituted phenylene1,3-bis(oxy) dibenzimidamide analogues, overview. Anaysis of cytotoxic effects of inhibitors; N-((1r,4r)-4-aminocyclohexyl)-3,5-bis((3-carbamimidoylbenzyl)oxy)benzamide; N-((1r,4r)-4-aminocyclohexyl)-3,5-bis((4-carbamimidoylbenzyl)oxy)benzamide; N-((1r,4r)-4-aminocyclohexyl)-3,5-bis(4-(aminomethyl)phenoxy)benzamide; N-((1r,4r)-4-aminocyclohexyl)-3-((3-carbamimidoylbenzyl)oxy)-5-(4-carbamimidoylphenoxy)benzamide; N-((1r,4r)-4-aminocyclohexyl)-3-((4-bromobenzyl)oxy)-5-(4-carbamimidoylphenoxy)benzamide; N-((1r,4r)-4-aminocyclohexyl)-3-((4-carbamimidoylbenzyl)oxy)-5-(4-carbamimidoylphenoxy)benzamide; N-((1r,4r)-4-aminocyclohexyl)-3-((6-aminopyridin-3-yl)oxy)-5-(4-carbamimidoylphenoxy)benzamide; N-((1r,4r)-4-aminocyclohexyl)-3-((6-bromopyridin-3-yl)methoxy)-5-(4-carbamimidoylphenoxy)benzamide; N-((1r,4r)-4-aminocyclohexyl)-3-(4-(3-aminopropanamido)phenoxy)-5-(4-carbamimidoylphenoxy)benzamide; N-((1r,4r)-4-aminocyclohexyl)-3-(4-(aminomethyl)phenoxy)-5-(4-carbamimidoylphenoxy)benzamide; N-((1r,4r)-4-aminocyclohexyl)-3-(4-aminophenoxy)-5-(4-carbamimidoylphenoxy)benzamide; N-((1r,4r)-4-aminocyclohexyl)-3-(4-carbamimidoylphenoxy)-5-((4-chlorobenzyl)oxy)benzamide; N-((1r,4r)-4-aminocyclohexyl)-3-(4-carbamimidoylphenoxy)-5-(4-carbamoylphenoxy)benzamide; N-(1-(3-aminopropyl)piperidin-4-yl)-3,5-bis(4-carbamimidoylphenoxy)benzamide; N-(3,5-bis(4-carbamimidoylphenoxy)phenyl)-1-(2-hydroxyethyl)piperidine-4-carboxamide; N-(4-aminocyclohexyl)-3,5-bis(4-carbamimidoylphenoxy)benzamide; N-[3-([1-[4-(2-aminoethyl)piperidin-1-yl]-3-(3-carbamimidoylphenyl)-1-oxopropan-2-yl]sulfamoyl)phenyl]-b-alaninamide
Ki: 0.000001 mM for (1r,4r)-4-aminocyclohexyl 3,5-bis(4-carbamimidoylphenoxy)benzoate (pH 8.5, temperature not specified in the publication); 0.000003 mM for (1r,4r)-4-amino-N-(3,5-bis(4-carbamimidoylphenoxy)phenyl)cyclohexanecarboxamide (pH 8.5, temperature not specified in the publication); 0.000003 mM for N-((1r,4r)-4-aminocyclohexyl)-3,5-bis((3-carbamimidoylbenzyl)oxy)benzamide (pH 8.5, temperature not specified in the publication); 0.000006 mM for N-((1r,4r)-4-aminocyclohexyl)-3-((3-carbamimidoylbenzyl)oxy)-5-(4-carbamimidoylphenoxy)benzamide (pH 8.5, temperature not specified in the publication); 0.00001 mM for N-(4-aminocyclohexyl)-3,5-bis(4-carbamimidoylphenoxy)benzamide (pH 8.5, temperature not specified in the publication); 0.00001 mM for N-((1r,4r)-4-aminocyclohexyl)-3-((4-carbamimidoylbenzyl)oxy)-5-(4-carbamimidoylphenoxy)benzamide (pH 8.5, temperature not specified in the publication); 0.000018 mM for 1-(2-aminoethyl)-N-(3,5-bis(4-carbamimidoylphenoxy)phenyl)piperidine-4-carboxamide (pH 8.5, temperature not specified in the publication); 0.000018 mM for N-(3,5-bis(4-carbamimidoylphenoxy)phenyl)-1-(2-hydroxyethyl)piperidine-4-carboxamide (pH 8.5, temperature not specified in the publication); 0.000023 mM for N-((1r,4r)-4-aminocyclohexyl)-3,5-bis((4-carbamimidoylbenzyl)oxy)benzamide (pH 8.5, temperature not specified in the publication); 0.00004 mM for N-((1r,4r)-4-aminocyclohexyl)-3-(4-(aminomethyl)phenoxy)-5-(4-carbamimidoylphenoxy)benzamide (pH 8.5, temperature not specified in the publication); 0.000061 mM for 1-(3-aminopropanoyl)-N-(3,5-bis(4-carbamimidoylphenoxy)phenyl)piperidine-4-carboxamide (pH 8.5, temperature not specified in the publication); 0.000094 mM for 4,4'-((5-(4-(2-aminoethyl)piperidine-1-carbonyl)-1,3-phenylene)bis(oxy))dibenzimidamide (pH 8.5, temperature not specified in the publication); 0.000116 mM for N-((1r,4r)-4-aminocyclohexyl)-3-(4-(3-aminopropanamido)phenoxy)-5-(4-carbamimidoylphenoxy)benzamide (pH 8.5, temperature not specified in the publication); 0.000141 mM for N-(1-(3-aminopropyl)piperidin-4-yl)-3,5-bis(4-carbamimidoylphenoxy)benzamide (pH 8.5, temperature not specified in the publication); 0.000204 mM for 3,5-bis(4-carbamimidoylphenoxy)-N-(1-(2-hydroxyethyl)piperidin-4-yl)benzamide (pH 8.5, temperature not specified in the publication); 0.000218 mM for 4,4'-[(3-[[(4-fluorophenyl)sulfonyl]amino]pyridine-2,6-diyl)bis(oxy)]dibenzenecarboximidamide (pH 8.5, temperature not specified in the publication); 0.00026 mM for N-((1r,4r)-4-aminocyclohexyl)-3-((4-bromobenzyl)oxy)-5-(4-carbamimidoylphenoxy)benzamide (pH 8.5, temperature not specified in the publication); 0.000301 mM for 3,5-bis(4-carbamimidoylphenoxy)-N-(4-hydroxycyclohexyl)benzamide (pH 8.5, temperature not specified in the publication); 0.000305 mM for 4,4'-((5-(decahydroquinoline-1-carbonyl)-1,3-phenylene)bis(oxy))dibenzimidamide (pH 8.5, temperature not specified in the publication); 0.000411 mM for 3,5-bis(4-carbamimidoylphenoxy)-N-(cyclohexylmethyl)benzamide (pH 8.5, temperature not specified in the publication); 0.00047 mM for N-((1r,4r)-4-aminocyclohexyl)-3-(4-carbamimidoylphenoxy)-5-((4-chlorobenzyl)oxy)benzamide (pH 8.5, temperature not specified in the publication); 0.000545 mM for 4-aminocyclohexyl 3,5-bis(4-carbamimidoylphenoxy)benzoate (pH 8.5, temperature not specified in the publication); 0.000591 mM for 3,5-bis(4-carbamimidoylphenoxy)-N-(4-fluorophenyl)benzamide (pH 8.5, temperature not specified in the publication); 0.000592 mM for 3,5-bis(4-carbamimidoylphenoxy)-N-cyclohexylbenzamide (pH 8.5, temperature not specified in the publication); 0.00073 mM for 4,4'-((5-(1,2,3,4-tetrahydroisoquinoline-2-carbonyl)-1,3-phenylene)bis(oxy))dibenzimidamide (pH 8.5, temperature not specified in the publication); 0.00077 mM for 3,5-bis(4-carbamimidoylphenoxy)-N-(4-methylcyclohexyl)benzamide (pH 8.5, temperature not specified in the publication); 0.000793 mM for N-((1r,4r)-4-aminocyclohexyl)-3-((6-bromopyridin-3-yl)methoxy)-5-(4-carbamimidoylphenoxy)benzamide (pH 8.5, temperature not specified in the publication)